Caption: Camellia sinensis transcripts involved in three secondary metabolite biosynthetic pathways. Numbers in brackets following each gene indicate the number of unigenes identified in C. sinensis. (A) Flavonoid biosynthesis pathway. (B) Theanine biosynthesis pathway. (C) Caffeine biosynthesis pathway.
Paper: Transcriptome Profiling Using Single-Molecule Direct RNA Sequencing Approach for In-depth Understanding of Genes in Secondary Metabolism Pathways of Camellia sinensis. Qingshan Xu, et al. Front Plant Sci. 2017;8:1205. PMC5504172, F4
Pathway figure: Camellia sinensis transcripts involved in three secondary metabolite biosynthetic pathways
